Causal activity model. Organism: Homo sapiens.

1. receptor ligand activity, enabled by NECTIN2 [direct assay: PMID 15607800]
   input: CD226 [PMID 15607800]
   occurs in: plasma membrane [PMID 16304049]
   part of: natural killer cell mediated cytotoxicity [PMID 15607800]
   directly positively regulates (+) step 2 (CD226 signaling receptor activity) [direct assay: PMID 31253644]

2. signaling receptor activity, enabled by CD226 [direct assay: PMID 15039383]
   input: GRB2 [PMID 26552706]
   occurs in: plasma membrane [PMID 15039383]
   part of: natural killer cell mediated cytotoxicity [PMID 8673704]
   directly positively regulates (+) step 3 (GRB2 protein-macromolecule adaptor activity) [direct assay: PMID 15039383]

3. protein-macromolecule adaptor activity, enabled by GRB2 [direct assay: PMID 25870599]
   input: VAV1 [PMID 16582911]
   occurs in: cytoplasm [PMID 21179510]
   part of: natural killer cell mediated cytotoxicity [PMID 16582911]
   directly positively regulates (+) step 4 (VAV1 guanyl-nucleotide exchange factor activity) [direct assay: PMID 25870599]

4. guanyl-nucleotide exchange factor activity, enabled by VAV1 [direct assay: PMID 8990121]
   occurs in: cytoplasm [PMID 1311423]
   part of: natural killer cell mediated cytotoxicity [PMID 16582911]

Gene products: CD226, GRB2, NECTIN2, VAV1

Model: NECTIN2-CD226 mediated NK-cell cytotoxicity (Human)